# Atrasentan hydrochloride (USAN)
KEGG drug D03009
Also called: Vanrafia (TN)

[Properties]
* Formula: C29H38N2O6. HCl
* Exact mass: 546.2497
* Mol weight: 547.08

[Efficacy]
* Antineoplastic, Proteinuria reducer, Endothelin receptor type A antagonist

[Diseases]
* Primary immunoglobulin A nephropathy

[Targets]
* EDNRA

[Pathways of the targets]
* Neuroactive ligand-receptor interaction (hsa04080)
* Vascular smooth muscle contraction (hsa04270)
* Renin secretion (hsa04924)

[Metabolism]
* Enzyme: CYP3A, UGT

[Class]
* Cardiovascular agent
* DG01502  Endothelin receptor antagonist
* Metabolizing enzyme substrate
* DG01633  CYP3A/CYP3A4 substrate
* DG02924  UGT substrate

[Classification]
* USP drug classification > Cardiovascular Agents > Vasodilators > Endothelin Receptor Antagonists > Atrasentan
* Drug groups > Cardiovascular agent > DG01502  Endothelin receptor antagonist
* Drug groups > Metabolizing enzyme substrate > DG01633  CYP3A/CYP3A4 substrate
* Drug groups > Metabolizing enzyme substrate > DG02924  UGT substrate
* Target-based classification of drugs > G Protein-coupled receptors > Rhodopsin family > Endothelin > EDNRA
* New drug approvals in the USA [br08319.html] > New molecular entities and new therapeutic biological products
* New drug approvals in the USA, Europe and Japan [br08328.html] > Approval dates by FDA, EMA and PMDA
* Drug metabolizing enzymes and transporters [br08309.html] > Drug metabolizing enzymes

[Comment]
* Palliative treatment of bone pain due to metastatic prostate cancer and disease progression
* Product: D03009<US>

[Cross-references]
* CAS: 195733-43-8
* PubChem: 17397165
* LigandBox: D03009
